Organism: Homo sapiens
Source: OmniPath curated transcription factor targets (part 3 of 6)

Targets, with the resources that list them, continued:
- GPHA2: HTRIdb; PMID 20554955
- GPHRA: HTRIdb; PMID 20554955
- GPHRB: HTRIdb; PMID 20554955
- GPR107 (G protein-coupled receptor 107): HTRIdb; PMID 20554955
- GPR15: HTRIdb; PMID 20554955
- GPR150: HTRIdb; PMID 20554955
- GPR155: HTRIdb; PMID 20554955
- GPR171: HTRIdb; PMID 20554955
- GPR174: HTRIdb; PMID 20554955
- GPR18: HTRIdb; PMID 20554955
- GPR183: HTRIdb; PMID 20554955
- GPR19: HTRIdb; PMID 20554955
- GPR31: HTRIdb; PMID 20554955
- GPR37: HTRIdb; PMID 20554955
- GPR55: HTRIdb; PMID 20554955
- GPR65: HTRIdb; PMID 20554955
- GPR68: HTRIdb; PMID 20554955
- GPR87 (G protein-coupled receptor 87): HTRIdb; PMID 20554955
- GPR88: HTRIdb; PMID 20554955
- GPRC5C: HTRIdb; PMID 20554955
- GPRIN3: HTRIdb; PMID 20554955
- GPX2: HTRIdb; PMID 20554955
- GPX6: HTRIdb; PMID 20554955
- GRAMD1C: HTRIdb; PMID 20554955
- GRAMD2A: HTRIdb; PMID 20554955
- GRAMD2B: HTRIdb; PMID 20554955
- GRAMD4: HTRIdb; PMID 20554955
- GRAP2: HTRIdb; PMID 20554955
- GRB2: HTRIdb; PMID 20554955
- GREB1L: HTRIdb; PMID 20554955
- GREM2: HTRIdb; PMID 20554955
- GRID1: HTRIdb; PMID 20554955
- GRID2: HTRIdb; PMID 20554955
- GRIK2: HTRIdb; PMID 20554955
- GRK2: HTRIdb; PMID 20554955
- GRK3: HTRIdb; PMID 20554955
- GRK5: HTRIdb; PMID 20554955
- GRM1: HTRIdb; PMID 20554955
- GRM7 (glutamate metabotropic receptor 7): HTRIdb; PMID 20554955
- GRSF1: HTRIdb; PMID 20554955
- GSK3B: HTRIdb; PMID 20554955
- GSN: HTRIdb; PMID 20554955
- GSPT1: HTRIdb; PMID 20554955
- GSR: HTRIdb; PMID 20554955
- GSTA4: HTRIdb; PMID 20554955
- GSTCD: HTRIdb; PMID 20554955
- GSTK1: HTRIdb; PMID 20554955
- GSTZ1: HTRIdb; PMID 20554955
- GTF2A1: HTRIdb; PMID 20554955
- GTF2A1L: HTRIdb; PMID 20554955
- GTF2B: HTRIdb; PMID 20554955
- GTF2F2: HTRIdb; PMID 20554955
- GTF2H5: HTRIdb; PMID 20554955
- GTF3A: HTRIdb; PMID 20554955
- GTF3C4: HTRIdb; PMID 20554955
- GTF3C6: HTRIdb; PMID 20554955
- GTPBP3: HTRIdb; PMID 20554955
- GTPBP8: HTRIdb; PMID 20554955
- GUCY2C: HTRIdb; PMID 20554955
- GUSBP11 (GUSB pseudogene 11): HTRIdb; PMID 20554955
- GVINP1: HTRIdb; PMID 20554955
- GYPC (glycophorin C (Gerbich blood group)): HTRIdb; PMID 20554955
- GYS2: HTRIdb; PMID 20554955
- GZMA: HTRIdb; PMID 20554955
- GZMK: HTRIdb; PMID 20554955
- H1-1: HTRIdb; PMID 20554955
- H1-2: HTRIdb; PMID 20554955
- H1-3: HTRIdb; PMID 20554955
- H1-4: HTRIdb; PMID 20554955
- H1-5: CollecTRI, ExTRI, HTRIdb; PMID 21654845, 20554955
- H1-6: HTRIdb; PMID 20554955
- H2AC12: HTRIdb; PMID 20554955
- H2AC14: HTRIdb; PMID 20554955
- H2AC17: HTRIdb; PMID 20554955
- H2AC18: HTRIdb; PMID 20554955
- H2AC20: HTRIdb; PMID 20554955
- H2AC21: HTRIdb; PMID 20554955
- H2AC25: HTRIdb; PMID 20554955
- H2AC6: HTRIdb; PMID 20554955
- H2AC7: HTRIdb; PMID 20554955
- H2AC8: HTRIdb; PMID 20554955
- H2AX (H2A.X variant histone): HTRIdb; PMID 20554955
- H2AZ2: HTRIdb; PMID 20554955
- H2BC11: HTRIdb; PMID 20554955
- H2BC12: HTRIdb; PMID 20554955
- H2BC13: HTRIdb; PMID 20554955
- H2BC14: HTRIdb; PMID 20554955
- H2BC15: HTRIdb; PMID 20554955
- H2BC17: HTRIdb; PMID 20554955
- H2BC19P: HTRIdb; PMID 20554955
- H2BC20P: HTRIdb; PMID 20554955
- H2BC21: HTRIdb; PMID 20554955
- H2BC26: HTRIdb; PMID 20554955
- H2BC3: HTRIdb; PMID 20554955
- H2BC5: HTRIdb; PMID 20554955
- H2BC6: HTRIdb; PMID 20554955
- H2BC9: HTRIdb; PMID 20554955
- H3-3B: HTRIdb; PMID 20554955
- H3C15: HTRIdb; PMID 20554955
- H3C3: HTRIdb; PMID 20554955
- H4C7: HTRIdb; PMID 20554955
- H4C9: HTRIdb; PMID 20554955
- HACD3: HTRIdb; PMID 20554955
- HACD4: HTRIdb; PMID 20554955
- HACE1: HTRIdb; PMID 20554955
- HARBI1: HTRIdb; PMID 20554955
- HASPIN: HTRIdb; PMID 20554955
- HAUS3: HTRIdb; PMID 20554955
- HAUS4: HTRIdb; PMID 20554955
- HAVCR1: HTRIdb; PMID 20554955
- HBEGF: HTRIdb; PMID 20554955
- HBP1: HTRIdb; PMID 20554955
- HBS1L: HTRIdb; PMID 20554955
- HCAR1: HTRIdb; PMID 20554955
- HCAR3: HTRIdb; PMID 20554955
- HCLS1: HTRIdb; PMID 20554955
- HDAC1: HTRIdb; PMID 20554955
- HDAC3: HTRIdb; PMID 20554955
- HDAC8: HTRIdb; PMID 20554955
- HDAC9: HTRIdb; PMID 20554955
- HDDC3: HTRIdb; PMID 20554955
- HDGFL3: HTRIdb; PMID 20554955
- HDIP1: HTRIdb; PMID 20554955
- HDLBP: HTRIdb; PMID 20554955
- HEATR5A: HTRIdb; PMID 20554955
- HEATR6: HTRIdb; PMID 20554955
- HEBP2: HTRIdb; PMID 20554955
- HECA: HTRIdb; PMID 20554955
- HECTD1: HTRIdb; PMID 20554955
- HECTD3: HTRIdb; PMID 20554955
- HECW1: HTRIdb; PMID 20554955
- HECW2 (HECT, C2 and WW domain containing E3 ubiquitin protein ligase 2): HTRIdb; PMID 20554955
- HEG1: HTRIdb; PMID 20554955
- HELB: HTRIdb; PMID 20554955
- HELZ: HTRIdb; PMID 20554955
- HEMK1: HTRIdb; PMID 20554955
- HEPACAM: HTRIdb; PMID 20554955
- HERC2: HTRIdb; PMID 20554955
- HERPUD1: HTRIdb; PMID 20554955
- HERPUD2: HTRIdb; PMID 20554955
- HES1: HTRIdb; PMID 20554955
- HEXB: HTRIdb; PMID 20554955
- HEXIM1 (HEXIM P-TEFb complex subunit 1): HTRIdb; PMID 20554955
- HEXIM2: HTRIdb; PMID 20554955
- HEY1: HTRIdb; PMID 20554955
- HEY2: HTRIdb; PMID 20554955
- HFE: HTRIdb; PMID 20554955
- HGSNAT: HTRIdb; PMID 20554955
- HHIP (hedgehog interacting protein): HTRIdb; PMID 20554955
- HHLA2: HTRIdb; PMID 20554955
- HIF1A: HTRIdb; PMID 20554955
- HIF1AN: HTRIdb; PMID 20554955
- HIKESHI: HTRIdb; PMID 20554955
- HINFP: HTRIdb; PMID 20554955
- HINT1: HTRIdb; PMID 20554955
- HIP1R: HTRIdb; PMID 20554955
- HIPK1: HTRIdb; PMID 20554955
- HIPK2: HTRIdb; PMID 20554955
- HIRA: HTRIdb; PMID 20554955
- HIVEP1: HTRIdb; PMID 20554955
- HIVEP2: HTRIdb; PMID 20554955
- HIVEP3: HTRIdb; PMID 20554955
- HJV: HTRIdb; PMID 20554955
- HK1: HTRIdb; PMID 20554955
- HKDC1: HTRIdb; PMID 20554955
- HLA-DQB1: HTRIdb; PMID 20554955
- HLA-E: CollecTRI, ExTRI, HTRIdb, NTNU.Curated; PMID 24523508, 20554955
- HLF: HTRIdb; PMID 20554955
- HMBS: HTRIdb; PMID 20554955
- HMCN1: HTRIdb; PMID 20554955
- HMGB1: HTRIdb; PMID 20554955
- HMGB2: HTRIdb; PMID 20554955
- HMGN2P46: HTRIdb; PMID 20554955
- HMGN4: HTRIdb; PMID 20554955
- HMHB1: HTRIdb; PMID 20554955
- HMMR: HTRIdb; PMID 20554955
- HMOX2: HTRIdb; PMID 20554955
- HMSD (histocompatibility minor serpin domain containing): HTRIdb; PMID 20554955
- HMX2: HTRIdb; PMID 20554955
- HMX3: HTRIdb; PMID 20554955
- HNRNPA2B1: HTRIdb; PMID 20554955
- HNRNPA3: HTRIdb; PMID 20554955
- HNRNPC: HTRIdb; PMID 20554955
- HNRNPD: HTRIdb; PMID 20554955
- HNRNPF: HTRIdb; PMID 20554955
- HNRNPH3: HTRIdb; PMID 20554955
- HNRNPK: HTRIdb; PMID 20554955
- HNRNPLL: HTRIdb; PMID 20554955
- HNRNPR: HTRIdb; PMID 20554955
- HNRNPUL1: HTRIdb; PMID 20554955
- HNRNPUL2 (heterogeneous nuclear ribonucleoprotein U like 2): HTRIdb; PMID 20554955
- HOATZ: HTRIdb; PMID 20554955
- HOMER1: HTRIdb; PMID 20554955
- HORMAD1: HTRIdb; PMID 20554955
- HORMAD2: HTRIdb; PMID 20554955
- HPCAL1 (hippocalcin like 1): HTRIdb; PMID 20554955
- HPGD: HTRIdb; PMID 20554955
- HPGDS: HTRIdb; PMID 20554955
- HPS3: HTRIdb; PMID 20554955
- HPSE2 (heparanase 2 (inactive)): HTRIdb; PMID 20554955
- HRCT1: HTRIdb; PMID 20554955
- HRES1: HTRIdb; PMID 20554955
- HRH2: HTRIdb; PMID 20554955
- HS3ST3A1: HTRIdb; PMID 20554955
- HS3ST3B1: HTRIdb; PMID 20554955
- HS6ST3: HTRIdb; PMID 20554955
- HSD11B1: HTRIdb; PMID 20554955
- HSF4: HTRIdb; PMID 20554955
- HSP90AB1: HTRIdb; PMID 20554955
- HSP90AB4P: HTRIdb; PMID 20554955
- HSP90B1: HTRIdb; PMID 20554955
- HSPA1A: HTRIdb; PMID 20554955
- HSPA1B (heat shock protein family A (Hsp70) member 1B): HTRIdb; PMID 20554955
- HSPA1L: HTRIdb; PMID 20554955
- HSPA6: HTRIdb; PMID 20554955
- HSPA7: HTRIdb; PMID 20554955
- HSPA8: HTRIdb; PMID 20554955
- HSPBAP1: HTRIdb; PMID 20554955
- HSPD1: HTRIdb; PMID 20554955
- HSPE1: HTRIdb; PMID 20554955
- HTR2B (5-hydroxytryptamine receptor 2B): HTRIdb; PMID 20554955
- HTRA4 (HtrA serine peptidase 4): HTRIdb; PMID 20554955
- HYCC1: HTRIdb; PMID 20554955
- HYCC2: HTRIdb; PMID 20554955
- IARS2: HTRIdb; PMID 20554955
- IBTK (inhibitor of Bruton tyrosine kinase): HTRIdb; PMID 20554955
- ICA1: HTRIdb; PMID 20554955
- ICAM2: HTRIdb; PMID 20554955
- ICE2: HTRIdb; PMID 20554955
- ICOS: HTRIdb; PMID 20554955
- ID2: HTRIdb; PMID 20554955
- ID3: HTRIdb; PMID 20554955
- IDE: HTRIdb; PMID 20554955
- IDH1: HTRIdb; PMID 20554955
- IDI1: HTRIdb; PMID 20554955
- IDI2: HTRIdb; PMID 20554955
- IDI2-AS1 (IDI2 antisense RNA 1): HTRIdb; PMID 20554955
- IDS: HTRIdb; PMID 20554955
- IER3: HTRIdb; PMID 20554955
- IER5 (immediate early response 5): HTRIdb; PMID 20554955
- IFI16 (interferon gamma inducible protein 16): CollecTRI, GEREDB, HTRIdb; PMID 20200542, 20554955
- IFIH1: HTRIdb; PMID 20554955
- IFIT2: HTRIdb; PMID 20554955
- IFITM1: HTRIdb; PMID 20554955
- IFITM2: HTRIdb; PMID 20554955
- IFITM3: HTRIdb; PMID 20554955
- IFITM5: HTRIdb; PMID 20554955
- IFNAR2: HTRIdb; PMID 20554955
- IFNG: CollecTRI, CytReg, DoRothEA, ExTRI, GEREDB, HTRIdb, IntAct, NTNU.Curated; PMID 17028180, 17377532, 19877017, 20308632, 23543754, 20554955
- IFNGR2 (interferon gamma receptor 2): HTRIdb; PMID 20554955
- IFNLR1: HTRIdb; PMID 20554955
- IFT57: HTRIdb; PMID 20554955
- IFT74: HTRIdb; PMID 20554955
- IFT80: HTRIdb; PMID 20554955
- IGF1: HTRIdb; PMID 20554955
- IGF1R: HTRIdb; PMID 20554955
- IGF2BP3: HTRIdb; PMID 20554955
- IGF2R: HTRIdb; PMID 20554955
- IGHA1: HTRIdb; PMID 20554955
- IGHD: HTRIdb; PMID 20554955
- IGHG1: HTRIdb; PMID 20554955
- IGHG3: HTRIdb; PMID 20554955
- IGHJ1: HTRIdb; PMID 20554955
- IGHM: HTRIdb; PMID 20554955
- IGHV1-3: HTRIdb; PMID 20554955
- IGHV2-5 (immunoglobulin heavy variable 2-5): HTRIdb; PMID 20554955
- IGHV3-23: HTRIdb; PMID 20554955
- IGHV3-30: HTRIdb; PMID 20554955
- IGHV3-48 (immunoglobulin heavy variable 3-48): HTRIdb; PMID 20554955
- IGHV4-4: HTRIdb; PMID 20554955
- IGLC1 (immunoglobulin lambda constant 1): HTRIdb; PMID 20554955
- IGLV1-44: HTRIdb; PMID 20554955
- IGLV2-14: HTRIdb; PMID 20554955
- IGLV3-1: HTRIdb; PMID 20554955
- IGLV3-19: HTRIdb; PMID 20554955
- IGLV3-21: HTRIdb; PMID 20554955
- IGLV3-25: HTRIdb; PMID 20554955
- IGLV4-3: HTRIdb; PMID 20554955
- IGSF3: CollecTRI, HTRIdb, IntAct; PMID 25567984, 20554955
- IGSF6: HTRIdb; PMID 20554955
- IKBKE (inhibitor of nuclear factor kappa B kinase subunit epsilon): HTRIdb; PMID 20554955
- IKZF1: HTRIdb; PMID 20554955
- IKZF2: CollecTRI, HTRIdb, IntAct; PMID 19797626, 20554955
- IKZF3: HTRIdb; PMID 20554955
- IL10: CollecTRI, CytReg, DoRothEA, ExTRI, GEREDB, HTRIdb, NTNU.Curated, SIGNOR, TRRUST; PMID 18374871, 19775525, 20573297, 24315995, 20554955
- IL10RA: HTRIdb; PMID 20554955
- IL10RB: HTRIdb; PMID 20554955
- IL12B: HTRIdb; PMID 20554955
- IL12RB2: HTRIdb; PMID 20554955
- IL15: HTRIdb; PMID 20554955
- IL16: HTRIdb; PMID 20554955
- IL17RA: HTRIdb; PMID 20554955
- IL18R1: HTRIdb; PMID 20554955
- IL18RAP: HTRIdb; PMID 20554955
- IL19: HTRIdb; PMID 20554955
- IL1B: HTRIdb; PMID 20554955
- IL1RAP (interleukin 1 receptor accessory protein): HTRIdb; PMID 20554955
- IL2: CollecTRI, CytReg, DoRothEA, ExTRI, IntAct, NTNU.Curated, TRRUST; PMID 11483607, 16873067, 17028180, 17416586, 17430097, 17586580, 17632414, 17922010 and 14 more
- IL23R: HTRIdb; PMID 20554955
- IL24: HTRIdb; PMID 20554955
- IL26: HTRIdb; PMID 20554955
- IL2RA: ARACNe-GTEx, CollecTRI, DoRothEA, DoRothEA-A, ExTRI, HTRIdb, NTNU.Curated, TRRUST; PMID 15466453, 17028180, 18606654, 20554955, 21036387, 23144749
- IL2RB: HTRIdb; PMID 20554955
- IL31RA: HTRIdb; PMID 20554955
- IL32: HTRIdb; PMID 20554955
- IL33R: HTRIdb; PMID 20554955
- IL36R: HTRIdb; PMID 20554955
- IL4 (interleukin 4): CollecTRI, ExTRI, GEREDB, HTRIdb, NTNU.Curated; PMID 18374871, 18395799, 19775525, 20573297, 20554955
- IL4I1: HTRIdb; PMID 20554955
- IL4R: HTRIdb; PMID 20554955
- IL5: HTRIdb; PMID 20554955
- IL7R: HTRIdb; PMID 20554955
- ILRUN: HTRIdb; PMID 20554955
- IMMP2L (inner mitochondrial membrane peptidase subunit 2): HTRIdb; PMID 20554955
- IMP3: HTRIdb; PMID 20554955
- IMPACT: HTRIdb; PMID 20554955
- ING3: HTRIdb; PMID 20554955
- INO80C: HTRIdb; PMID 20554955
- INPP4B: HTRIdb; PMID 20554955
- INPP5A: HTRIdb; PMID 20554955
- INPP5D: HTRIdb; PMID 20554955
- INPP5F: HTRIdb; PMID 20554955
- INSIG1: HTRIdb; PMID 20554955
- INSR: HTRIdb; PMID 20554955
- INTS13 (integrator complex subunit 13): HTRIdb; PMID 20554955
- INTS5: HTRIdb; PMID 20554955
- INTU (inturned planar cell polarity protein): HTRIdb; PMID 20554955
- INVS: HTRIdb; PMID 20554955
- IPCEF1: HTRIdb; PMID 20554955
- IPMK (inositol polyphosphate multikinase): HTRIdb; PMID 20554955
- IQCH: HTRIdb; PMID 20554955
- IQCK: HTRIdb; PMID 20554955
- IQGAP1: HTRIdb; PMID 20554955
- IQGAP2: HTRIdb; PMID 20554955
- IQGAP3 (IQ motif containing GTPase activating protein 3): HTRIdb; PMID 20554955
- IQUB: HTRIdb; PMID 20554955
- IRAG2 (inositol 1,4,5-triphosphate receptor associated 2): HTRIdb; PMID 20554955
- IRAK2: HTRIdb; PMID 20554955
- IRAK3: HTRIdb; PMID 20554955
- IRF2: HTRIdb; PMID 20554955
- IRF2BP2: HTRIdb; PMID 20554955
- IRF2BPL: HTRIdb; PMID 20554955
- IRF4: HTRIdb; PMID 20554955
- IRF6: HTRIdb; PMID 20554955
- IRF8 (interferon regulatory factor 8): HTRIdb; PMID 20554955
- IRS1: HTRIdb; PMID 20554955
- IRS2: HTRIdb; PMID 20554955
- IRX5: HTRIdb; PMID 20554955
- ISG20: HTRIdb; PMID 20554955
- ISM1: HTRIdb; PMID 20554955
- IST1: HTRIdb; PMID 20554955
- ISY1 (ISY1 spliceosome associated protein): HTRIdb; PMID 20554955
- ITGA2: HTRIdb; PMID 20554955
- ITGA3: HTRIdb; PMID 20554955
- ITGA4: HTRIdb; PMID 20554955
- ITGA6 (integrin subunit alpha 6): HTRIdb; PMID 20554955
- ITGAE: HTRIdb; PMID 20554955
- ITGAV: HTRIdb; PMID 20554955
- ITGB3BP: HTRIdb; PMID 20554955
- ITGB7 (integrin subunit beta 7): HTRIdb; PMID 20554955
- ITK: HTRIdb; PMID 20554955
- ITM2A (integral membrane protein 2A): HTRIdb; PMID 20554955
- ITM2B: HTRIdb; PMID 20554955
- ITPKB: HTRIdb; PMID 20554955
- ITPR1: HTRIdb; PMID 20554955
- ITPR2: HTRIdb; PMID 20554955
- ITPRIP: HTRIdb; PMID 20554955
- IVNS1ABP: HTRIdb; PMID 20554955
- JAK1: HTRIdb; PMID 20554955
- JAK2: HTRIdb; PMID 20554955
- JAKMIP1: HTRIdb; PMID 20554955
- JAML: HTRIdb; PMID 20554955
- JARID2: HTRIdb; PMID 20554955
- JAZF1: HTRIdb; PMID 20554955
- JDP2: HTRIdb; PMID 20554955
- JMJD1C: HTRIdb; PMID 20554955
- JMJD6: HTRIdb; PMID 20554955
- KALRN: HTRIdb; PMID 20554955
- KANK3 (KN motif and ankyrin repeat domains 3): HTRIdb; PMID 20554955
- KANSL1 (KAT8 regulatory NSL complex subunit 1): HTRIdb; PMID 20554955
- KAT2B: HTRIdb; PMID 20554955
- KAT6A: HTRIdb; PMID 20554955
- KAT6B: HTRIdb; PMID 20554955
- KAT7: HTRIdb; PMID 20554955
- KBTBD2: HTRIdb; PMID 20554955
- KBTBD8: HTRIdb; PMID 20554955
- KCNA2: HTRIdb; PMID 20554955
- KCNA3: HTRIdb; PMID 20554955
- KCNAB1 (potassium voltage-gated channel subfamily A regulatory beta subunit 1): HTRIdb; PMID 20554955
- KCNIP2: HTRIdb; PMID 20554955
- KCNIP4 (potassium voltage-gated channel interacting protein 4): HTRIdb; PMID 20554955
- KCNK1: HTRIdb; PMID 20554955
- KCNK7 (potassium two pore domain channel subfamily K member 7): HTRIdb; PMID 20554955
- KCNMA1: HTRIdb; PMID 20554955
- KCNMB2: HTRIdb; PMID 20554955
- KCNN4: HTRIdb; PMID 20554955
- KCNQ5: HTRIdb; PMID 20554955
- KCNS1: HTRIdb; PMID 20554955
- KCNU1: HTRIdb; PMID 20554955
- KCTD16: HTRIdb; PMID 20554955
- KDELR3: HTRIdb; PMID 20554955
- KDM2A: HTRIdb; PMID 20554955
- KDM3B: HTRIdb; PMID 20554955
- KDM4C: HTRIdb; PMID 20554955
- KDM5B (lysine demethylase 5B): HTRIdb; PMID 20554955
- KDM6B (lysine demethylase 6B): HTRIdb; PMID 20554955
- KDM7A: HTRIdb; PMID 20554955
- KDM8: HTRIdb; PMID 20554955
- KDSR: HTRIdb; PMID 20554955
- KIAA0040: HTRIdb; PMID 20554955
- KIAA0232: HTRIdb; PMID 20554955
- KIAA0319L (KIAA0319 like): HTRIdb; PMID 20554955
- KIAA0408: HTRIdb; PMID 20554955
- KIAA0586: HTRIdb; PMID 20554955
- KIAA0825: HTRIdb; PMID 20554955
- KIAA1191: HTRIdb; PMID 20554955
- KIAA1217: HTRIdb; PMID 20554955
- KIAA1549: HTRIdb; PMID 20554955
- KIAA1586 (KIAA1586): HTRIdb; PMID 20554955
- KIAA2013: HTRIdb; PMID 20554955
- KIF11: HTRIdb; PMID 20554955
- KIF13B: HTRIdb; PMID 20554955
- KIF14: HTRIdb; PMID 20554955
- KIF16B: HTRIdb; PMID 20554955
- KIF17: HTRIdb; PMID 20554955
- KIF27: HTRIdb; PMID 20554955
- KIF2C (kinesin family member 2C): HTRIdb; PMID 20554955
- KIF3A: HTRIdb; PMID 20554955
- KIF3B: HTRIdb; PMID 20554955
- KIFAP3 (kinesin associated protein 3): HTRIdb; PMID 20554955
- KIR3DX1: HTRIdb; PMID 20554955
- KLF12: HTRIdb; PMID 20554955
- KLF3: HTRIdb; PMID 20554955
- KLF6: HTRIdb; PMID 20554955
- KLF7: HTRIdb; PMID 20554955
- KLF9 (KLF transcription factor 9): HTRIdb; PMID 20554955
- KLHL11: HTRIdb; PMID 20554955
- KLHL2: HTRIdb; PMID 20554955
- KLHL25: HTRIdb; PMID 20554955
- KLHL27: HTRIdb; PMID 20554955
- KLHL28: HTRIdb; PMID 20554955
- KLHL29 (kelch like family member 29): HTRIdb; PMID 20554955
- KLHL31: HTRIdb; PMID 20554955
- KLHL42: HTRIdb; PMID 20554955
- KLHL5: HTRIdb; PMID 20554955
- KLHL6: HTRIdb; PMID 20554955
- KLRB1: HTRIdb; PMID 20554955
- KLRD1 (killer cell lectin like receptor D1): HTRIdb; PMID 20554955
- KLRG1: HTRIdb; PMID 20554955
- KMO: HTRIdb; PMID 20554955
- KMT2A: HTRIdb; PMID 20554955
- KMT2B: HTRIdb; PMID 20554955
- KMT2C: HTRIdb; PMID 20554955
- KMT2D: HTRIdb; PMID 20554955
- KRABD2: HTRIdb; PMID 20554955
- KRCC1: HTRIdb; PMID 20554955
- KRR1: HTRIdb; PMID 20554955
- KRT10: HTRIdb; PMID 20554955
- KRT10-AS1: HTRIdb; PMID 20554955
- KRT25: HTRIdb; PMID 20554955
- KRT27: HTRIdb; PMID 20554955
- KRT28: HTRIdb; PMID 20554955
- KRTAP10-10: HTRIdb; PMID 20554955
- KRTAP10-11: HTRIdb; PMID 20554955
- KRTAP12-2: HTRIdb; PMID 20554955
- KRTAP12-3: HTRIdb; PMID 20554955
- KRTAP12-4 (keratin associated protein 12-4): HTRIdb; PMID 20554955
- KSR1: HTRIdb; PMID 20554955
- KYAT1 (kynurenine aminotransferase 1): HTRIdb; PMID 20554955
- L2HGDH: HTRIdb; PMID 20554955
- L3MBTL3: HTRIdb; PMID 20554955
- LAIR1: HTRIdb; PMID 20554955
- LAIR2: HTRIdb; PMID 20554955
- LAMA2: HTRIdb; PMID 20554955
- LAMA3: HTRIdb; PMID 20554955
- LANCL1: HTRIdb; PMID 20554955
- LAPTM4A: HTRIdb; PMID 20554955
- LARP7: HTRIdb; PMID 20554955
- LARS1: HTRIdb; PMID 20554955
- LAX1: HTRIdb; PMID 20554955
- LAYN: HTRIdb; PMID 20554955
- LBHD1: HTRIdb; PMID 20554955
- LBR: HTRIdb; PMID 20554955
- LCMT1: HTRIdb; PMID 20554955
- LCOR (ligand dependent nuclear receptor corepressor): HTRIdb; PMID 20554955
- LCP1: HTRIdb; PMID 20554955
- LDAH: HTRIdb; PMID 20554955
- LDB2: HTRIdb; PMID 20554955
- LDHB: HTRIdb; PMID 20554955
- LDLR: HTRIdb; PMID 20554955
- LDLRAD4: HTRIdb; PMID 20554955
- LEF1: HTRIdb; PMID 20554955
- LEFTY1: HTRIdb; PMID 20554955
- LEKR1: HTRIdb; PMID 20554955
- LEMD3: HTRIdb; PMID 20554955
- LEO1: HTRIdb; PMID 20554955
- LEPROTL1: HTRIdb; PMID 20554955
- LETM1: HTRIdb; PMID 20554955
- LETM2 (leucine zipper and EF-hand containing transmembrane protein 2): HTRIdb; PMID 20554955
- LGMN (legumain): HTRIdb; PMID 20554955
- LHCGR: HTRIdb; PMID 20554955
- LHFPL2: HTRIdb; PMID 20554955
- LHX8: HTRIdb; PMID 20554955
- LHX9 (LIM homeobox 9): HTRIdb; PMID 20554955
- LIAT1: HTRIdb; PMID 20554955
- LIMA1 (LIM domain and actin binding 1): HTRIdb; PMID 20554955
- LIMD1: HTRIdb; PMID 20554955
- LIMS1: HTRIdb; PMID 20554955
- LIN54: HTRIdb; PMID 20554955
- LINC00114: HTRIdb; PMID 20554955
- LINC00299: HTRIdb; PMID 20554955
- LINC00336: HTRIdb; PMID 20554955
- LINC00477: HTRIdb; PMID 20554955
- LINC00528: HTRIdb; PMID 20554955
- LINC00597: HTRIdb; PMID 20554955
- LINC00862: HTRIdb; PMID 20554955
- LINC00869: HTRIdb; PMID 20554955
- LINC01554: HTRIdb; PMID 20554955
- LINC01556: HTRIdb; PMID 20554955
- LINC02694: HTRIdb; PMID 20554955
- LINS1: HTRIdb; PMID 20554955
- LIPA: HTRIdb; PMID 20554955
- LIPC: HTRIdb; PMID 20554955
- LIPM: HTRIdb; PMID 20554955
- LITAF: HTRIdb; PMID 20554955
- LLGL1: HTRIdb; PMID 20554955
- LMAN2L: HTRIdb; PMID 20554955
- LMBR1: HTRIdb; PMID 20554955
- LMCD1: HTRIdb; PMID 20554955
- LMNB1: HTRIdb; PMID 20554955
- LMO2 (LIM domain only 2): HTRIdb; PMID 20554955
- LMO4: HTRIdb; PMID 20554955
- LMOD3 (leiomodin 3): HTRIdb; PMID 20554955
- LNPEP (leucyl and cystinyl aminopeptidase): HTRIdb; PMID 20554955
- LPAL2: HTRIdb; PMID 20554955
- LPAR3: HTRIdb; PMID 20554955
- LPAR6: HTRIdb; PMID 20554955
- LPCAT4: HTRIdb; PMID 20554955
- LPGAT1: HTRIdb; PMID 20554955
- LPIN1 (lipin 1): HTRIdb; PMID 20554955
- LPIN2: HTRIdb; PMID 20554955
- LPP: HTRIdb; PMID 20554955
- LPXN: HTRIdb; PMID 20554955
- LRBA: HTRIdb; PMID 20554955
- LRCH1 (leucine rich repeats and calponin homology domain containing 1): HTRIdb; PMID 20554955
- LRIG1: HTRIdb; PMID 20554955
- LRIT1: HTRIdb; PMID 20554955
- LRIT2: HTRIdb; PMID 20554955
- LRP1: HTRIdb; PMID 20554955
- LRP10: HTRIdb; PMID 20554955
- LRP11: HTRIdb; PMID 20554955
- LRP2: HTRIdb; PMID 20554955
- LRP2BP: HTRIdb; PMID 20554955
- LRP4: HTRIdb; PMID 20554955
- LRP5: HTRIdb; PMID 20554955
- LRP6: HTRIdb; PMID 20554955
- LRPPRC: HTRIdb; PMID 20554955
- LRRC1: HTRIdb; PMID 20554955
- LRRC2: HTRIdb; PMID 20554955
- LRRC23: HTRIdb; PMID 20554955
- LRRC28: HTRIdb; PMID 20554955
- LRRC37A: HTRIdb; PMID 20554955
- LRRC37A2 (leucine rich repeat containing 37 member A2): HTRIdb; PMID 20554955
- LRRC37A3: HTRIdb; PMID 20554955
- LRRC37B: HTRIdb; PMID 20554955
- LRRC39: HTRIdb; PMID 20554955
- LRRC46: HTRIdb; PMID 20554955
- LRRC58: HTRIdb; PMID 20554955
- LRRC63: HTRIdb; PMID 20554955
- LRRC7: HTRIdb; PMID 20554955
- LRRC8A: HTRIdb; PMID 20554955
- LRRC8B (leucine rich repeat containing 8 VRAC subunit B): HTRIdb; PMID 20554955
- LRRC8C: HTRIdb; PMID 20554955
- LRRC8D (leucine rich repeat containing 8 VRAC subunit D): HTRIdb; PMID 20554955
- LRRFIP1: HTRIdb; PMID 20554955
- LRRFIP2: HTRIdb; PMID 20554955
- LRRN3 (leucine rich repeat neuronal 3): HTRIdb; PMID 20554955
- LRRN4CL (LRRN4 C-terminal like): HTRIdb; PMID 20554955
- LSAMP: HTRIdb; PMID 20554955
- LSG1: HTRIdb; PMID 20554955
- LSM14A: HTRIdb; PMID 20554955
- LSM2: HTRIdb; PMID 20554955
- LST1: HTRIdb; PMID 20554955
- LTA: HTRIdb; PMID 20554955
- LTA4H (leukotriene A4 hydrolase): HTRIdb; PMID 20554955
- LTB: HTRIdb; PMID 20554955
- LTBP1: HTRIdb; PMID 20554955
- LUC7L (LUC7 like): HTRIdb; PMID 20554955
- LUC7L2: HTRIdb; PMID 20554955
- LUC7L3: HTRIdb; PMID 20554955
- LUZP1: HTRIdb; PMID 20554955
- LUZP2: HTRIdb; PMID 20554955
- LY6G5B (lymphocyte antigen 6 family member G5B): HTRIdb; PMID 20554955
- LY6G5C (lymphocyte antigen 6 family member G5C): HTRIdb; PMID 20554955
- LY9: HTRIdb; PMID 20554955
- LY96: HTRIdb; PMID 20554955
- LYPD5: HTRIdb; PMID 20554955
- LYPD6B: HTRIdb; PMID 20554955
- LYPLA1: HTRIdb; PMID 20554955
- LYRM4: HTRIdb; PMID 20554955
- LYRM7: HTRIdb; PMID 20554955
- LYSMD2: HTRIdb; PMID 20554955
- LYST: HTRIdb; PMID 20554955
- LYZ: HTRIdb; PMID 20554955
- LZIC: HTRIdb; PMID 20554955
- LZTFL1: HTRIdb; PMID 20554955
- M6PR: HTRIdb; PMID 20554955
- MACC1: HTRIdb; PMID 20554955
- MACF1: HTRIdb; PMID 20554955
- MACROD2: HTRIdb; PMID 20554955
- MAF: HTRIdb; PMID 20554955
- MAFK: HTRIdb; PMID 20554955
- MAJIN: HTRIdb; PMID 20554955
- MAK: HTRIdb; PMID 20554955
- MAL: HTRIdb; PMID 20554955
- MALRD1 (MAM and LDL receptor class A domain containing 1): HTRIdb; PMID 20554955
- MALT1: HTRIdb; PMID 20554955
- MAML2: HTRIdb; PMID 20554955
- MAML3: HTRIdb; PMID 20554955
- MAN1C1: HTRIdb; PMID 20554955
- MAN2A2: HTRIdb; PMID 20554955
- MAN2B1: HTRIdb; PMID 20554955
- MANEA: HTRIdb; PMID 20554955
- MAP1LC3B: HTRIdb; PMID 20554955
- MAP1LC3B2: HTRIdb; PMID 20554955
- MAP2 (microtubule associated protein 2): HTRIdb; PMID 20554955
- MAP2K1: HTRIdb; PMID 20554955
- MAP2K2: HTRIdb; PMID 20554955
- MAP2K5: HTRIdb; PMID 20554955
- MAP2K6: HTRIdb; PMID 20554955
- MAP3K1 (mitogen-activated protein kinase kinase kinase 1): HTRIdb; PMID 20554955
- MAP3K11: HTRIdb; PMID 20554955
- MAP3K12: HTRIdb; PMID 20554955
- MAP3K13: HTRIdb; PMID 20554955
- MAP3K14: HTRIdb; PMID 20554955
- MAP3K20: HTRIdb; PMID 20554955
- MAP3K5: HTRIdb; PMID 20554955
- MAP3K6: HTRIdb; PMID 20554955
- MAP3K7: HTRIdb; PMID 20554955
- MAP3K8: HTRIdb; PMID 20554955
- MAP4K2: HTRIdb; PMID 20554955
- MAP4K3: HTRIdb; PMID 20554955
- MAP4K4: HTRIdb; PMID 20554955
- MAP4K5 (mitogen-activated protein kinase kinase kinase kinase 5): HTRIdb; PMID 20554955
- MAP7: HTRIdb; PMID 20554955
- MAPK1: HTRIdb; PMID 20554955
- MAPK13: HTRIdb; PMID 20554955
- MAPK14: HTRIdb; PMID 20554955
- MAPK8: HTRIdb; PMID 20554955
- MAPK8IP2: HTRIdb; PMID 20554955
- MAPKBP1: HTRIdb; PMID 20554955
- MAPRE2: HTRIdb; PMID 20554955
- MARCKS: HTRIdb; PMID 20554955
- MARCKSL1 (MARCKS like 1): HTRIdb; PMID 20554955
- MARS1: HTRIdb; PMID 20554955
- MAST2: HTRIdb; PMID 20554955
- MAST4: HTRIdb; PMID 20554955
- MAT2B: HTRIdb; PMID 20554955
- MATCAP1: HTRIdb; PMID 20554955
- MAX: HTRIdb; PMID 20554955
- MB21D2: HTRIdb; PMID 20554955
- MBD2: HTRIdb; PMID 20554955
- MBLAC1: HTRIdb; PMID 20554955
- MBNL1: HTRIdb; PMID 20554955
- MBNL2: HTRIdb; PMID 20554955
- MBNL3: HTRIdb; PMID 20554955
- MBOAT1: HTRIdb; PMID 20554955
- MBP: HTRIdb; PMID 20554955
- MCC: HTRIdb; PMID 20554955
- MCCC2: HTRIdb; PMID 20554955
- MCCD1: HTRIdb; PMID 20554955
- MCF2L2: HTRIdb; PMID 20554955
- MCL1: HTRIdb; PMID 20554955
- MCM3: HTRIdb; PMID 20554955
- MCM4: HTRIdb; PMID 20554955
- MCM7 (minichromosome maintenance complex component 7): HTRIdb; PMID 20554955
- MCMBP: HTRIdb; PMID 20554955
- MCOLN1: HTRIdb; PMID 20554955
- MCOLN2: HTRIdb; PMID 20554955
- MCTP1: HTRIdb; PMID 20554955
- MCTP2: HTRIdb; PMID 20554955
- MCUB: HTRIdb; PMID 20554955
- MDC1: HTRIdb; PMID 20554955
- MDFIC: HTRIdb; PMID 20554955
- MDGA1: HTRIdb; PMID 20554955
- MDH1B: HTRIdb; PMID 20554955
- MDM2 (MDM2 proto-oncogene): HTRIdb; PMID 20554955
- MDM4: HTRIdb; PMID 20554955
- MDS2: HTRIdb; PMID 20554955
- ME2: HTRIdb; PMID 20554955
- ME3: HTRIdb; PMID 20554955
- MED11: HTRIdb; PMID 20554955
- MED12L (mediator complex subunit 12L): HTRIdb; PMID 20554955
- MED13: HTRIdb; PMID 20554955
- MED13L: HTRIdb; PMID 20554955
- MED15: HTRIdb; PMID 20554955

Transcription factor: FOXP3 (forkhead box P3)
